Pathway figure: The reconstructed acetoin metabolic pathway in the strain FBKL4.010 based on the KEGG PATHWAY database
Paper: The complete genome sequence of the thermophilic bacterium Laceyella sacchari FBKL4.010 reveals the basis for tetramethylpyrazine biosynthesis in Moutai‐flavor Daqu. Dounan Li, et al. Microbiologyopen. 2019 Dec;8(12):e922. PMC6925174, AF1

Caption: The reconstructed acetoin metabolic pathway in the strain FBKL4.010 based on the KEGG PATHWAY database. EMP represents Embden–Meyerhof pathway. Red marked genes represent genes related to tetramethylpyrazine synthesis on FBKL4.010 genome. The locus tags of marked genes and the ANI value with the most similar genes were shown next to the marked genes
